# Tagatose 1,6-diphosphate aldolase (gene LACD, UniProt Q4L871, HMDBP13051); also called D-tagatose-1,6-bisphosphate aldolase, Tagatose-bisphosphate aldolase

Organism: Staphylococcus haemolyticus JCSC1435
EC: 4.1.2.40
Domains: DeoC (PF01791)

## Pathways
D-tagatose 6-phosphate degradation; Galactose metabolism (map00052); Quorum sensing (map02024)

## Gene Ontology
Biological process: lactose catabolic process via tagatose-6-phosphate; D-tagatose 6-phosphate catabolic process
Molecular function: tagatose-6-phosphate kinase activity; tagatose-bisphosphate aldolase activity

## References
PMID 16237012